RAR/RXR pathway is an example of WGD importance
The impact of whole genome duplications on the human gene regulatory networks. Francesco Mottes, et al. PLoS Comput Biol. 2021 Dec;17(12):e1009638. PMC8675932, F11

(A) In presence of Retinoid Acid (RA) the RAR/RXR complex recruits Nuclear CoActivators (NCOA), activating the transcription of the downstream gene. (B) In absence of RA the RAR/RXR complex recruits Nuclear CoRepressors (NCOR) instead, blocking the transcription of the downstream gene. (C) Protein-protein interactions among the genes involved in the RAR/RXR pathway, common interactions with other genes are not shown for clarity. Genes colored in the same way are WGD copies of a common ancestral gene.
